Swainston2016 - Reconstruction of human metabolic network (Recon 2.2) (BioModels MODEL1603150001): Triacylglycerol synthesis
Organism: Homo sapiens
13 reactions and 28 genes.

1. dihydroxyacetone phosphate acyltransferase (DHAPA), EC 2.3.1.42
   glycerone phosphate(2-) + fatty acyl-CoA -> coenzyme A(4-) + acylglycerone phosphate + 4 proton  (cytoplasm)
   Genes: GNPAT [HGNC:4416]
   Evidence: PMID 9459311

2. dihydroxyacetone phosphate acyltransferase (DHAPAx), EC 2.3.1.42
   fatty acyl-CoA + glycerone phosphate(2-) -> coenzyme A(4-) + acylglycerone phosphate + 4 proton  (peroxisome)
   Genes: GNPAT [HGNC:4416]
   Evidence: PMID 9459311

3. glycerol-3-phosphate acyltransferase (GPAM_hs), EC 2.3.1.15
   fatty acyl-CoA + sn-glycerol 3-phosphate(2-) -> coenzyme A(4-) + 1-lysophosphatidic acid + 2 proton  (cytoplasm)
   Genes: GPAM [HGNC:24865] or MBOAT2 [HGNC:25193]

4. 1-acylglycerol-3-phosphate O-acyltransferase 1 (AGPAT1), EC 2.3.1.51
   fatty acyl-CoA + 1-lysophosphatidic acid -> coenzyme A(4-) + phosphatidate(2-) + 6 proton  (cytoplasm)
   Genes: GPAT4 [HGNC:20880] or AGPAT4 [HGNC:20885] or AGPAT5 [HGNC:20886] or MBOAT2 [HGNC:25193] or AGPAT1 [HGNC:324] or AGPAT2 [HGNC:325] or AGPAT3 [HGNC:326]
   Note: FULLR corresponds to acyl/R groups in texts. NJ

5. phosphatidic acid phosphatase (PPAP), EC 3.1.3.4
   water + phosphatidate(2-) -> hydrogenphosphate + diglyceride  (cytoplasm)
   Genes: PLPP1 [HGNC:9228] or PLPP3 [HGNC:9229] or PLPP2 [HGNC:9230]
   Note: carbonyl and extra H balanced in R group NJ

6. diacylglycerol acyltransferase (DGAT)
   fatty acyl-CoA + diglyceride -> coenzyme A(4-) + triglyceride + 4 proton  (cytoplasm)
   Genes: DGAT2 [HGNC:16940] or DGAT1 [HGNC:2843]
   Evidence: PMID 11481335
   Note: FULLR corresponds to acyl/R groups in texts. NJ

7. lipase (LPS), EC 3.1.1.3
   water + triglyceride -> proton + fatty acid anion + diglyceride  (cytoplasm)
   Genes: CEL [HGNC:1848] or PNPLA3 [HGNC:18590] or LIPC [HGNC:6619] or LPL [HGNC:6677]
   Evidence: PMID 1969408
   Note: carbonyl and extra H accounted for in R group NJ

8. lipase (LPS2), EC 3.1.1.3
   water + diglyceride -> proton + fatty acid anion + monoglyceride  (cytoplasm)
   Genes: CEL [HGNC:1848] or LPL [HGNC:6677]
   Evidence: PMID 1969408
   Note: FULLR corresponds to acyl/R groups in texts. NJ

9. lipase (LPS3), EC 3.1.1.23
   water + monoglyceride -> proton + fatty acid anion + glycerol  (cytoplasm)
   Genes: MGLL [HGNC:17038]
   Evidence: PMID 9495531

10. monoacylglycerol acyltransferase (MOGAT)
   fatty acyl-CoA + monoglyceride -> coenzyme A(4-) + diglyceride + 4 proton  (cytoplasm)
   Genes: MOGAT1 [HGNC:18210] or MOGAT2 [HGNC:23248]
   Note: FULLR corresponds to acyl/R groups in texts. NJ

11. glycerol-3-phosphate acyltransferase (GPAMm_hs), EC 2.3.1.15
   fatty acyl-CoA + sn-glycerol 3-phosphate(2-) -> coenzyme A(4-) + 1-lysophosphatidic acid + 2 proton  (mitochondrion)
   Genes: GPAT4 [HGNC:20880] or GPAM [HGNC:24865] or GPAT2 [HGNC:27168] or GPAT3 [HGNC:28157]

12. phospholipase (LPS4e)
   water + phosphatidylglycerol(1-) -> proton + 1-acyl-sn-glycerol 3-phosphate + 2 fatty acid anion  (extracellular space)
   Genes: PLA2G3 [HGNC:17934]
   Evidence: PMID 10713052
   Note: FULLR corresponds to acyl/R groups in texts. NJ

13. lipase (LPSe), EC 3.1.1.3
   water + triglyceride -> proton + diglyceride + fatty acid anion  (extracellular space)
   Genes: LIPC [HGNC:6619] or LIPF [HGNC:6622] or LIPG [HGNC:6623] or LPL [HGNC:6677] or PNLIP [HGNC:9155] or PNLIPRP1 [HGNC:9156]
   Evidence: PMID 10318835, 1379598, 1783385, 2753032, 3304425
   Note: FULLR corresponds to acyl/R groups in texts. NJ

Genes: GPAT4, AGPAT4, AGPAT5, MBOAT2, AGPAT1, AGPAT2, AGPAT3, DGAT2, DGAT1, GNPAT, GPAM, GPAT2, GPAT3, CEL, PNPLA3, LIPC, LPL, MGLL, PLA2G3, LIPF, LIPG, PNLIP, PNLIPRP1, MOGAT1, MOGAT2, PLPP1, PLPP3, PLPP2